Hexythiazox
KEGG compound C18467

Properties
- Formula: C17H21ClN2O2S
- Exact mass: 352.1012
- Mol weight: 352.88

Classification
- Pesticides > Pesticides > Insecticides > Acaricides

Cross-references
- CAS: 78587-05-0
- PubChem: 124489141
- ChEBI: 39328
